Select HCMV gene products that target apoptotic pathways during HCMV infection
HCMV Infection and Apoptosis: How Do Monocytes Survive HCMV Infection?. Donna Collins-McMillen, et al. Viruses. 2018 Oct;10(10):533. PMC6213175, F3

Select HCMV gene products that target apoptotic pathways during HCMV infection. (1) HCMV enters a target cell and (2) the viral capsid is trafficked to the nucleus. The viral genome is translocated into the nuclear space and initiation of viral gene expression occurs. A number of viral gene products have been shown to alter the cellular environment to promote a pro-survival state. (3) The immediate early proteins IE1 and IE2 activate the PI(3)K/Akt/mTOR signaling pathway via phosphorylation of Akt to promote survival of infected cells. (4) The HCMV protein vICA (pUL36) binds to the initiator procaspase-8 and blocks its proteolytic cleavage and activation downstream of cellular death receptors. (5) HCMV vMIA (pUL37x1) binds pro-apoptotic Bax and Bak to prevent mitochondrial outer membrane permeabilization (MOMP) and the induction of the caspase activation cascade. (6) HCMV pUL38 suppresses endoplasmic reticulum (ER) stress-induced apoptosis, likely through inhibition of JNK phosphorylation. Other proteins, as suggested in the text, may also influence survival through a variety of additional mechanisms. (7) In addition to the viral proteins described, HCMV non-coding RNA β2.7 prevents apoptosis via interaction with mitochondrial membrane complex I. FADD: Fas-associated death domain.

Automatic matches of the figure's words to Homo sapiens gene names (unchecked): FADD, BAX, MTOR
